An enzyme

## Reaction
* (1) stearoyl-CoA + 2-O-sulfo-alpha,alpha-trehalose = 2-O-sulfo-2'-stearoyl-alpha,alpha-trehalose + CoA
* (2) palmitoyl-CoA + 2-O-sulfo-alpha,alpha-trehalose = 2-O-sulfo-2'-palmitoyl-alpha,alpha-trehalose + CoA

## Reactions in KEGG
* Stearoyl-CoA + 2-Sulfotrehalose <=> 2-O-Sulfo-2'-stearoyl-alpha,alpha-trehalose + CoA (R12465)
* Palmitoyl-CoA + 2-Sulfotrehalose <=> 2-O-Sulfo-2'-palmitoyl-alpha,alpha-trehalose + CoA (R12466)

## Substrates
* stearoyl-CoA; 2-O-sulfo-alpha,alpha-trehalose; palmitoyl-CoA

## Products
* 2-O-sulfo-2'-stearoyl-alpha,alpha-trehalose; CoA; 2-O-sulfo-2'-palmitoyl-alpha,alpha-trehalose

Name of this enzyme: 2-O-sulfo trehalose long-chain-acyltransferase
EC 2.3.1.288
Class: Transferases > Acyltransferases > Transferring groups other than aminoacyl groups
Systematic name: acyl-CoA:2-O-sulfo-alpha,alpha-trehalose 2'-long-chain-acyltransferase
Also called: papA2 (gene name)

## Comment
* This mycobacterial enzyme catalyses the acylation of 2-O-sulfo-alpha,alpha-trehalose at the 2' position by a C16 or C18 fatty acyl group during the biosynthesis of mycobacterial sulfolipids.

## Orthologs
* 2-O-sulfo trehalose long-chain-acyltransferase (papA2, K22795)

## History
* EC 2.3.1.288 created 2019

## References
* Kumar P et al. PapA1 and PapA2 are acyltransferases essential for the biosynthesis of the Mycobacterium tuberculosis virulence factor sulfolipid-1. Proc Natl Acad Sci U S A 104:11221-6 (2007) PMID:17592143
* Seeliger JC et al. Elucidation and chemical modulation of sulfolipid-1 biosynthesis in Mycobacterium tuberculosis. J Biol Chem 287:7990-8000 (2012) PMID:22194604
